Target: KLF2
Organism: Homo sapiens
Identifier: Q9Y5W3
Protein name: Krueppel-like factor 2

Regulation collected from pathway and interaction resources:
1. FOXO1 (Forkhead box protein O1) acts on KLF2 [SPIKE; PMID 18713968]
2. Signalling regulators without a cited paper, each activates KLF2: ANGPT1 [Wang]
3. Signalling regulators without a cited paper, each acts on KLF2: WEE1 [PhosphoPoint]
4. MEF2A (Myocyte-specific enhancer factor 2A) induces transcription of KLF2 [ExTRI, FANTOM4, GEREDB, KEGG, DoRothEA confidence A; PMID 19106103, 19696221, 19696400, 15988006]
5. FOXO1 (Forkhead box protein O1) induces transcription of KLF2 [ExTRI, GEREDB, IntAct, KEGG, NTNU.Curated, Pavlidis2021, TFactS, TFe, TRRUST, DoRothEA confidence A; PMID 18713968, 19136962, 23002242]
6. TP53 (Cellular tumor antigen p53) represses transcription of KLF2 [ExTRI, TRRUST, DoRothEA confidence D; PMID 20947822, 23202365]
7. AR (Androgen receptor) regulates transcription of KLF2 [HTRIdb; PMID 20610535]
8. HNRNPD (Heterogeneous nuclear ribonucleoprotein D0) regulates transcription of KLF2 [TRRUST; PMID 15835916]
9. MEF2C (Myocyte-specific enhancer factor 2C) regulates transcription of KLF2 [FANTOM4, KEGG, DoRothEA confidence A; PMID 15988006]
10. NANOG (Homeobox protein NANOG) induces transcription of KLF2 [NTNU.Curated, TRRUST, DoRothEA confidence D; PMID 22378194]
11. NR1I2 (Nuclear receptor subfamily 1 group I member 2) induces transcription of KLF2 [HTRI, HTRIdb, DoRothEA confidence D; PMID 19129222]
12. Transcription factors without a cited paper, each regulates transcription of KLF2: MEF2B [KEGG, ReMap, DoRothEA confidence B]
13. hsa-miR-92a-3p targets the mRNA of KLF2 [miRTarBase; PMID 21768538, 27411964]
14. hsa-miR-15b-3p targets the mRNA of KLF2 [miRTarBase; PMID 34224334]
15. hsa-miR-32-5p targets the mRNA of KLF2 [miRTarBase; PMID 31497207]
16. ANRIL acts on KLF2 [ncRDeathDB; PMID 25504755]
17. TINCR acts on KLF2 [ncRDeathDB; PMID 25728677]
18. Binding partners, no direction known: ASS1 [KEGG]; CNP [KEGG]; FOXO6 [KEGG]; GSTO2 [KEGG]; KMT2B [KEGG]; NOS1 [KEGG]; NPPC [KEGG]; PLAT [KEGG]; SLC26A2 [KEGG]; SLC39A3 [KEGG]; SQSTM1 [KEGG]; TXN [KEGG]; TXN2 [KEGG]; WWP1 [BioGRID, HINT, HPRD, Lit-BM-17, SPIKE; PMID 15003522, 33198785, 11375995, 16713569]

Intercellular roles and location: intracellular